Chpt1 (MGI:MGI:2384841)
GO-CAM causal activity model. Organism: Mus musculus.

Annotated activities:
- Chpt1 acts causally upstream of or within phosphatidylcholine biosynthetic process [direct assay: PMID 20018880]
- Chpt1 has phosphotransferase activity, for other substituted phosphate groups [direct assay: PMID 20018880]
Other statements:
- Chpt1 (located in Golgi apparatus) [direct assay: PMID 20018880]